Data on one enzyme class from the literature (BRENDA)

Reaction and mechanism:
- 4-(hydroxyamino)quinoline N-oxide + 2 NAD(P)+ + H2O = 4-nitroquinoline N-oxide + 2 NAD(P)H + 2 H+ (4-(hydroxyamino)quinoline N-oxide may be the active intermediate essential in the carcinogenic process of 4-nitroquinoline N-oxide); Canis lupus familiaris [Suzuki 1978a]

Substrates and products:
- 4-nitroquinoline N-oxide + NAD(P)H + H+ -> 4-(hydroxyamino)quinoline N-oxide + NAD(P)+ + H2O; Canis lupus familiaris, Rattus norvegicus, Cavia porcellus, Oryctolagus cuniculus, Felis catus, Cricetinae [Suzuki 1978a, Booth 1990, Suzuki 1978b]
- 4-nitroquinoline N-oxide + NAD(P)H + H+ -> 4-(hydroxyamino)quinoline N-oxide + NAD(P)+ + H2O (NADH is preferred, 15% activity with NADPH); Rattus norvegicus [Benson 1993]
- 4-nitroquinoline N-oxide + NAD(P)H + H+ -> 4-(hydroxyamino)quinoline N-oxide + NAD(P)+ + H2O (strong preference for NADH); Mus musculus [Stanley 1992, Benson 1993]

Inhibitors (-):
- not inhibited by 0.015 mM dicoumarol; Rattus norvegicus [Benson 1993]
- not inhibited by dicoumarol; Mus musculus [Stanley 1992, Benson 1993]

KM:
- 0.015 mM for 4-Nitroquinoline N-oxide; Mus musculus [Stanley 1992]

Specific activity:
- 0.032 µmol/min/mg (activity in cheek mucosa); Rattus norvegicus [Booth 1990]
- 0.07 µmol/min/mg (activity in corpus ventriculi and pyloric antrum); Oryctolagus cuniculus [Suzuki 1978b]
- 0.084 µmol/min/mg (activity in tongue mucosa); Rattus norvegicus [Booth 1990]
- 0.1 µmol/min/mg (activity in duodenum); Rattus norvegicus [Suzuki 1978b]
- 0.12 µmol/min/mg (activity in esophagus); Felis catus [Suzuki 1978b]
- 0.15 µmol/min/mg (activity in ileum and rectum); Rattus norvegicus [Suzuki 1978b]
- 0.18 µmol/min/mg (activity in esophagus and caecum, cofactor NADH); Cricetinae [Suzuki 1978b]
- 0.25 µmol/min/mg (activity in forestomach and colon); Rattus norvegicus [Suzuki 1978b]
- 0.3 µmol/min/mg (activity in cytosol from mucous membrane of esophagus); Canis lupus familiaris [Suzuki 1978a]
- 0.4 µmol/min/mg (activity in glandular stomach and caecum); Rattus norvegicus [Suzuki 1978b]
- 0.4 µmol/min/mg (activity in pyloric antrum); Cavia porcellus [Suzuki 1978b]
- 0.5 µmol/min/mg (activity in esophagus); Rattus norvegicus [Suzuki 1978b]

Localisation:
- cytosol; Rattus norvegicus [Benson 1993]
- cytosol (most of the activity); Canis lupus familiaris [Suzuki 1978a]

Molecular weight:
- 200000 Da; Mus musculus [Stanley 1992]

Purification:
- partially; Mus musculus [Benson 1993]

Enzyme: EC 1.7.1.9: nitroquinoline-N-oxide reductase.
Synonyms: 4-nitroquinoline 1-oxide reductase, 4NQO reductase, NAD(P)H2:4-nitroquinoline-N-oxide oxidoreductase
Protein:
- Canis lupus familiaris, Rattus norvegicus, Cavia porcellus, Cricetinae, Felis catus, Oryctolagus cuniculus, Mus musculus [Suzuki 1978a, Booth 1990, Suzuki 1978b, Stanley 1992, Benson 1993]

References:
[Suzuki 1978a] Suzuki, K. Distribution of 4-nitroquinoline 1-oxide reductase in the mucosa of canine digestive tract (1978), Gann, 69, 229-235.
[Booth 1990] Booth, D.R. A relationship found between intra-oral sites of 4NQO reductase activity and chemical carcinogenesis (1990), Cell Tissue Kinet., 23, 331-340.
[Suzuki 1978b] Suzuki, K. The distribution of 4-nitroquinoline 1-oxide reductase in the mucosa of animal digestive tracts (1978), Nihon Univ. J. Med., 20, 345-357.
[Stanley 1992] Stanley, J.S.; York, J.L.; Benson, a.M. Nitroreductases and glutathione transferases that act on 4-nitroquinoline 1-oxide and their differential induction by butylated hydroxyanisole in mice (1992), Cancer Res., 52, 58-63.
[Benson 1993] Benson, A.M. Conversion of 4-nitroquinoline 1-oxide (4NQO) to 4-hydroxyaminoquinoline 1-oxide by a dicumarol-resistant hepatic 4NQO nitroreductase in rats and mice (1993), Biochem. Pharmacol., 46, 1217-1221.